Mab21l2 (MGI:MGI:1346022)
GO-CAM causal activity model. Organism: Mus musculus.

Annotated activities:
- Mab21l2 acts causally upstream of or within positive regulation of cell population proliferation [PMID 15385160]
- Mab21l2 acts causally upstream of or within embryonic body morphogenesis [PMID 15385160]
- Mab21l2 acts causally upstream of or within camera-type eye development (results in development of optic vesicle) [PMID 15385160]
Other statements:
- Mab21l2 (located in nucleus) [PMID 10556287]